A KEGG ortholog group

## Pathways
  ABC transporters (map02010)

## Functional classification
  KEGG Orthology (KO) > Brite Hierarchies > Protein families: signaling and cellular processes > Transporters
  Enzymes > 7. Translocases > 7.2  Catalysing the translocation of inorganic cations > 7.2.2  Linked to the hydrolysis of a nucleoside triphosphate > 7.2.2.20  ABC-type Zn2+ transporter
  Transporters > ABC transporters, prokaryotic type > Metallic cation, iron-siderophore and vitamin B12 transporters > Zinc transporter

Name of this ortholog: zinc transport system ATP-binding protein
KEGG ortholog K09817
Symbol: znuC
EC: 7.2.2.20

## Genes in model organisms
  Escherichia coli K-12 MG1655: znuC
  Bacillus subtilis subsp. subtilis 168: adcC
  Pseudomonas aeruginosa PAO1: PA2408, znuC
  Synechocystis sp. PCC 6803: slr2044

## Cross-references
  COG: COG1121
  GO: 0015633
  TC: 3.A.1.15.3 3.A.1.15.5 3.A.1.15.11 3.A.1.15.13 3.A.1.15.18

## References
  Patzer SI and Hantke K. The ZnuABC high-affinity zinc uptake system and its regulator Zur in Escherichia coli. Mol Microbiol 28:1199-210 (1998) PMID:9680209
  Gaballa A and Helmann JD. Identification of a zinc-specific metalloregulatory protein, Zur, controlling zinc transport operons in Bacillus subtilis. J Bacteriol 180:5815-21 (1998) PMID:9811636
  Dintilhac A et al. Competence and virulence of Streptococcus pneumoniae: Adc and PsaA mutants exhibit a requirement for Zn and Mn resulting from inactivation of putative ABC metal permeases. Mol Microbiol 25:727-39 (1997) PMID:9379902
